Okadaic Acid
Mesocricetus auratus, Comparative Toxicogenomics Database, MeSH D019319

Okadaic Acid results in increased phosphorylation of protein:
- ADRA1B (PMID 10683197)

Interactions in context:
- Ro 31-8220 inhibits the reaction [Okadaic Acid results in increased phosphorylation of ADRA1B protein] (PMID 10683197)
- Staurosporine inhibits the reaction [Okadaic Acid results in increased phosphorylation of ADRA1B protein] (PMID 10683197)
